Organism: Homo sapiens

Receptors in cell-cell communication lists:
1. GPBAR1 (G protein-coupled bile acid receptor 1): listed by MetaLinksDB; metabolite binding; score 479
2. SLCO1B1 (Solute carrier organic anion transporter family member 1B1): listed by MetaLinksDB; metabolite activation; score 727

Ligand: Lithocholyltaurine